Curated chemical-gene interactions, Comparative Toxicogenomics Database
Organism: Mus musculus

The compound results in increased expression of mRNA:
- Cat, Cybb, Gsr, Nos2, Nox1, Rela, Tnf (PMID 26878849)
- Icam1, Tlr4 (PMID 20682337)

The compound results in decreased expression of mRNA:
- Gpx1, Sod2 (PMID 26878849)

The compound results in decreased activity of protein:
- Cat (PMID 26878849)

The compound results in increased phosphorylation of protein:
- Rela (PMID 26878849)

The compound results in increased secretion of protein:
- Tnf (PMID 26878849)

Interactions in context:
- Resveratrol inhibits the reaction [the compound results in decreased activity of CAT protein] (PMID 26878849)
- Resveratrol promotes the reaction [the compound results in increased expression of CAT mRNA] (PMID 26878849)
- the compound promotes the reaction [Lipopolysaccharides results in increased expression of CCL2 mRNA] (PMID 20682337, 25446332)
- the compound promotes the reaction [Lipopolysaccharides results in increased expression of CCL2 protein] (PMID 25446332)
- Resveratrol inhibits the reaction [the compound results in increased expression of CYBB mRNA] (PMID 26878849)
- Resveratrol inhibits the reaction [the compound results in increased expression of NOS2 mRNA] (PMID 26878849)
- Resveratrol inhibits the reaction [the compound results in increased expression of NOX1 mRNA] (PMID 26878849)
- Resveratrol inhibits the reaction [the compound results in increased expression of RELA mRNA] (PMID 26878849)
- Resveratrol inhibits the reaction [the compound results in increased phosphorylation of RELA protein] (PMID 26878849)
- [Resveratrol co-treated with the compound] results in increased expression of SOD1 mRNA (PMID 26878849)
- Resveratrol inhibits the reaction [the compound results in decreased expression of SOD2 mRNA] (PMID 26878849)
- Resveratrol inhibits the reaction [the compound results in increased expression of TNF mRNA] (PMID 26878849)
- Resveratrol inhibits the reaction [the compound results in increased secretion of TNF protein] (PMID 26878849)
- the compound promotes the reaction [Lipopolysaccharides results in decreased expression of TNFRSF11B protein] (PMID 25446332)

Effects on cell and tissue processes:
- Resveratrol inhibits the reaction [the compound results in increased lipid catabolic process], in Macrophages, Cell Line (PMID 26878849)
- the compound results in increased lipid catabolic process, in Macrophages, Cell Line (PMID 26878849)
- Resveratrol inhibits the reaction [the compound results in increased nitric oxide biosynthetic process], in Macrophages, Cell Line (PMID 26878849)
- the compound results in increased nitric oxide biosynthetic process, in Macrophages, Cell Line (PMID 26878849)
- [[Particulate Matter results in increased abundance of the compound] which results in increased positive regulation of reactive oxygen species biosynthetic process] which results in increased abundance of Reactive Oxygen Species, in RAW 264.7 Cells (PMID 32007923)
- Resveratrol inhibits the reaction [the compound results in increased reactive oxygen species biosynthetic process], in Macrophages, Cell Line (PMID 26878849)
- the compound results in increased reactive oxygen species biosynthetic process, in Macrophages, Cell Line (PMID 26878849)
- Resveratrol inhibits the reaction [the compound results in decreased superoxide dismutase activity], in Macrophages, Cell Line (PMID 26878849)
- Resveratrol inhibits the reaction [the compound results in decreased superoxide dismutase activity], in Peritoneum, Macrophages (PMID 26878849)
- the compound results in decreased superoxide dismutase activity, in Macrophages, Cell Line (PMID 26878849)
- the compound results in decreased superoxide dismutase activity, in Peritoneum, Macrophages (PMID 26878849)

Compound: Titanium (MeSH D014025)
